MNXR133244: deacetoxycephalosporin-C synthase

Reaction: CO2 + pentanoate + cephalexin + H2O = ampicillin + 2-oxohexanoate + O2
Mass and charge balanced.
Compounds:
- CO2 (MNXM13; chebi:16526), CO2, charge 0, SMILES O=C=O
- pentanoate (MNXM3382; chebi:31011), C5H9O2, charge -1, SMILES CCCCC(=O)[O-]
- cephalexin (MNXM46059; chebi:3534), C16H17N3O4S, charge 0, SMILES CC1=C(C(=O)O)N2C(=O)[C@@H](NC(=O)[C@H](N)C3=CC=CC=C3)[C@H]2SC1
- H2O (WATER; mnx:WATER), H2O, charge 0, SMILES [H]O[H]
- ampicillin (MNXM152246; chebi:28971), C16H19N3O4S, charge 0, SMILES CC1(C)S[C@@H]2[C@H](NC(=O)[C@H](N)C3=CC=CC=C3)C(=O)N2[C@H]1C(=O)O
- 2-oxohexanoate (MNXM3161; chebi:35177), C6H9O3, charge -1, SMILES CCCCC(=O)C(=O)[O-]
- O2 (MNXM735438; chebi:15379), O2, charge 0, SMILES O=O
EC numbers: 1.14.20.1 (deacetoxycephalosporin-C synthase)

The same reaction in each source database:
- SABIO-RK 7168: O2 + 2-Oxohexanoate + Ampicillin = H2O + CO2 + Pentanoate + Cephalexin
